# The Viral Nuclear Egress Complex (V-NEC) Family (TC 9.A.82)

Transporter Classification Database family. Class 9: Incompletely Characterized Transport Systems; subclass 9.A: Recognized transporters of unknown biochemical mechanism.

The Viral Nuclear Egress Complex (V-NEC) Family

This system plays an essential role in virion nuclear egress, the first step of virion release from infected cell. Within the host nucleus, NEC1 interacts with the newly formed capsid through the vertexes and directs it to the inner nuclear membrane by associating with NEC2. The former induces the budding of the capsid at the inner nuclear membrane as well as its envelopment into the perinuclear space. There, the NEC1/NEC2 complex promotes the fusion of the enveloped capsid with the outer nuclear membrane and the subsequent release of the viral capsid into the cytoplasm where it will reach the secondary budding sites in the host Golgi or trans-Golgi network.

Herpesviral nuclear egress is a regulated process of viral capsid nucleocytoplasmic release. Due to the large capsid size, regular transport via the nuclear pores is not feasible, so that a multistage-regulated export pathway through the nuclear lamina and both leaflets of the nuclear membrane has evolved. This process involves regulatory proteins, which support the local distortion of the nuclear envelope. For human cytomegalovirus (HCMV), the nuclear egress complex (NEC) is determined by the pUL50-pUL53 core that initiates multicomponent assembly with NEC-associated proteins and capsids. The transmembrane NEC protein pUL50 serves as a multi-interacting determinant that recruits regulatory proteins by direct and indirect contacts. The nucleoplasmic core NEC component pUL53 is strictly associated with pUL50 in a structurally defined hook-into-groove complex and is considered as the potential capsid-binding factor. Tillmanns et al. 2023 validated the concept of blocking the pUL50-pUL53 interaction by small molecules as well as cell-penetrating peptides or an overexpression of hook-like constructs, which can lead to a pronounced degree of antiviral activity. More recently, they extended this strategy by utilizing covalently binding warhead compounds, originally designed as binders of distinct cysteine residues in target proteins, such as warheads that target viral NEC proteins. The findings were as follows: (i) warhead compounds exhibited a pronounced anti-HCMV potential in cell-culture-based infection models; (ii) computational analysis of NEC primary sequences and 3D structures revealed cysteine residues exposed to the hook-into-groove interaction surface; (iii) several of the active hit compounds exhibited NEC-blocking activity, as shown at the single-cell level by confocal imaging; (iv) the clinically approved warhead drug ibrutinib exerted a strong inhibitory impact on the pUL50-pUL53 core NEC interaction, as demonstrated by the NanoBiT assay system; and (v) the generation of recombinant HCMV ∆UL50-SigmaUL53, allowing the assessment of viral replication under conditional expression of the viral core NEC proteins, was used for characterizing viral replication and a mechanistic evaluation of ibrutinib antiviral efficacy. Combined, the results point to a rate-limiting importance of the HCMV core NEC for viral replication and to the option of exploiting this determinant by the targeting of covalently NEC-binding warhead compounds (Tillmanns et al. 2023).

The nuclear egress complex (NEC) is required for efficient translocation of newly synthesized herpesvirus nucleocapsids from the nucleus to the cytosol. It consists of the type II membrane protein pUL34 which interacts with pUL31 at the inner nuclear membrane (INM). To map regions within pUL34 required for nuclear membrane targeting and pUL31 interaction, Passvogel et al. (2013) constructed deletion/substitution mutations. 50 C-terminal amino acids (aas) of pseudorabies virus (PrV) pUL34, including the transmembrane domain, could be functionally replaced by cellular lamina-associated polypeptide 2beta (Lap2beta) sequences. In contrast, replacement of the C-terminal 100 aa abrogated complementation but not the pUL31 interaction. To further delineate essential sequences within this region, C-terminal pUL34 truncations of 60, 70, 80, 85, and 90 aa fused to Lap2beta sequences were generated. While truncations up to 85 aa were functional, deletion of the C-terminal 90 aa abrogated function, which indicates that the important region is located between aas 171 and 176. Amino acids 173 to 175 represent RQR, a motif suggested to mediate INM targeting. Mutagenesis to RQG revealed that the mutant protein exhibited pronounced Golgi localization, but a fraction still reached the INM. Deletion mutations in the N-terminal domain of pUL34 demonstrated that absence of the first 4 aa was tolerated, while removal of 9 or more residues resulted in a nonfunctional protein. In addition, mutation of three conserved cysteines did not abrogate pUL34 function, whereas alteration of a conserved glutamine/tyrosine sequence yielded a nonfunctional protein (Paßvogel et al. 2013).